A KEGG ortholog group

The ortholog described above: atrochrysone 6-O-methyltransferase
KEGG ortholog K28713
Symbol: OMT1
EC: 2.1.1.404
